Relations between molecules in a Homo sapiens pathway from INOH.
Pathway Commons derived these pairs by rule from the database's reactions. Any PMIDs belong to those reactions, and may not test the pair. Where INOH names a whole class, such as kinases, every member is listed, tested or not.

- GTP is consumed under control of GNAI1, GNAI2 [PMID 8774883]; RGS1, RGS10, RGS11, RGS12, RGS13, RGS14, RGS16, RGS17, RGS18, RGS19, RGS2, RGS20, RGS3, RGS4, RGS5, RGS6, RGS7, RGS8, RGS9 [PMID 8774883, 11604548].
- GTP is used to produce GDP [PMID 8774883, 11604548, 15780592, 17097148, 17604717, 18466115 and 2 more].
- Each of GNAI1, GNAI2 controls production of GDP [PMID 8774883].
- Each of RGS1, RGS10, RGS11, RGS12, RGS13, RGS14, RGS16, RGS17, RGS18, RGS19, RGS2, RGS20, RGS3, RGS4, RGS5, RGS6, RGS7, RGS8, RGS9 controls production of GDP [PMID 8774883, 11604548].

Genes (21): GNAI1, GNAI2, RGS1, RGS10, RGS11, RGS12, RGS13, RGS14, RGS16, RGS17, RGS18, RGS19, RGS2, RGS20, RGS3, RGS4, RGS5, RGS6, RGS7, RGS8, RGS9
Small molecules (2): GDP; GTP

Pathway: Negative regulation of (G alpha i GDP-GTP exchange signaling) ( GPCR signaling (G alpha i) )